Relations of Homo sapiens SPNS2 in Comparative Toxicogenomics Database, through Pathway Commons
Pathway Commons computed the links between genes from records about chemicals. Many just mean that two genes share a chemical or a treatment in the cited papers.

SPNS2 catalyses a step that follows the step catalysed by SPHK1 [PMID 10751414, 10802064, 10947957, 16118219, 21864225, 22251058 and 12 more].
SPNS2 controls production of sphinganine 1-phosphate [PMID 29772789]; sphingolipid [PMID 29772789].
SPNS2 is affected by 17beta-estradiol [PMID 31614463]; GW 7647 [PMID 31628012]; Lactic Acid [PMID 30851411]; N(alpha)-methyl-L-tryptophan [PMID 31054353]; O-methyleugenol [PMID 32234424]; Resveratrol [PMID 23557933]; S-(1,2-dichlorovinyl)-L-cysteine [PMID 35811015]; aflatoxin B1 [PMID 22100608, 30157460, 32234424]; all-trans-retinoic acid [PMID 23724009, 33167477]; benzo[a]pyrene [PMID 19770486, 27901495, 32234424]; bis(2-ethylhexyl) phthalate [PMID 31163220]; butanal [PMID 26079696]; cadmium dichloride [PMID 21457566]; cyclosporin A [PMID 27989131]; fenofibrate [PMID 25572481]; lipopolysaccharide [PMID 35811015]; methotrexate [PMID 24449571]; propanal [PMID 26079696]; silicon dioxide [PMID 25895662]; sodium arsenite [PMID 29301061, 32844245, 37682722]; sunitinib [PMID 31533062]; valproic acid [PMID 23179753, 28001369, 29154799].